Organism: Homo sapiens
Category: Metabolite Pathway / Metabolic

Compounds and other labels in the diagram
Amino acids; Protein

Pathway: 99mTc-14 F7 Mab Drug Metabolism (SMP0127980)